Distinct roles for AlphaB hydrolase domain 5 (ABHD5/CGI-58) and adipose triglyceride lipase (ATGL/PNPLA2) in lipid metabolism and signaling
Distinct roles for α-β hydrolase domain 5 (ABHD5/CGI-58) and adipose triglyceride lipase (ATGL/PNPLA2) in lipid metabolism and signaling. Caleb C. Lord, et al. Adipocyte. 2012 Jul 1;1(3):123-131. PMC3492958

Figure 1. CGI-58 and ATGL functions in adipocytes (A) and hepatocytes (B). (A) Within the adipocyte, triacylglycerol (TAG) hydrolysis is dynamically regulated by hormones to ensure appropriate metabolic adaptation to nutritional and physiologic cues. In the basal state, CGI-58 is primarily sequestered by perilipin-1(Plin-1) at the lipid droplet, ATGL is localized at the lipid droplet, and hormone sensitive lipase (HSL) resides in the cytoplasm. Downstream of catecholamine stimulation through β-adrenergic receptors (βAR), cAMP-activated protein kinase A (PKA) phosphorylates Plin-1 and HSL. Plin-1 phosphorylation results in the release of CGI-58. CGI-58 reversibly disperses to the cytoplasm, while a small amount remains at the lipid droplet, interacting with ATGL to co-activate TAG hydrolysis. Meanwhile, phosphorylated HSL translocates to the lipid droplet and interacts closely with Plin-1, preferentially hydrolyzing diacylglycerol (DAG) to monoacylglycerol (MAG). In the final step of lipolysis, MAG is hydrolyzed by MAG lipase (MAGL), leading to glycerol release from the adipocyte. Based on the localization of CGI-58 in the cytoplasm during stimulated lipolysis, CGI-58 may have a physiological function distinct from the co-activation of ATGL-mediated lipolysis. The role of CGI-58 LPA acyltransferase (LPAAT) activity in adipocytes is not known, but CGI-58-derived PA and downstream products might participate in signal transduction. (B) Within the hepatocyte, CGI-58 generates signaling lipids to activate inflammatory kinases and dampen insulin signaling. Downstream of nutrient oversupply or systemic inflammation, CGI-58-derived PA could serve as a precursor to pro-inflammatory signaling lipids that lead to the activation of stress kinases such as IκB kinase (IKK), c-jun N-terminal kinase (JNK) and mammalian target of rapamycin (mTOR). CGI-58-derived PA might directly activate mTOR complex 1(mTORC1), similar to PA generated by phospholipase D (PLD). mTORC1 activates S6 kinase 1 (S6K1) which phosphorylates insulin receptor substrate-1 (IRS-1) at Ser1101 and other residues to inhibit insulin signaling through the insulin receptor (IR). mTOR complex 2 (mTORC2) mediates insulin action by phosphorylating Akt at Ser473. PA generated within the glycerolipid synthesis pathway can impair insulin signaling through mTORC2. CGI-58-derived PA might also inactivate mTORC2 to prevent Akt phosphorylation. Phosphorylated Akt inactivates forkhead box protein O1 (FoxO1), a transcription factor that drives expression of genes involved in gluconeogenesis and very low density lipoprotein (VLDL) secretion. In addition to signaling lipids derived through CGI-58 LPAAT activity, it is possible that ATGL-mediated lipolysis could produce precursors to signaling lipids. Products of ATGL-mediated lipolysis can serve as signaling lipids to activate PPARα, a transcription factor that drives oxidative gene expression. CGI-58’s role in hepatic TAG mobilization and PPARα target gene expression is likely ATGL-dependent (blue lines). Unlike CGI-58, ATGL does not significantly affect hepatic insulin signaling. Thus, CGI-58’s role in the regulation of insulin signaling is proposed to be independent of ATGL (red lines). Direct effects are denoted by solid lines. Potential pathway effects are indicated by dotted lines. CGI-58, comparative gene identification-58; ATGL, adipose triglyceride lipase; LPA, lysophosphatidic acid; PA, phosphatidic acid; PI3Ks, phosphoinositide 3 kinases; PDPK1, phosphoinositide dependent protein kinase 1; GPAT, glycerol-3-phosphate acyltransferases; AGPAT, sn-1-acylglycerol-3-phosphate acyltransferase; PAP, phosphatidic acid phosphatase; DGAT, diglyceride acyltransferase.

Text mining of the figure suggests these Homo sapiens genes: LPA, MAG, PLIN1, PC, IRS1, PDPK1, PPARA
